A KEGG ortholog group

## Pathways
- Taste transduction (map04742)

This ortholog is polycystin 1L3.
KEGG ortholog K04989
Symbol: PKD1L3

## Genes in model organisms
- Homo sapiens (human): PKD1L3
- Mus musculus (house mouse): Pkd1l3
- Rattus norvegicus (rat): Pkd1l3
